Ring dermoid of cornea
KEGG disease H01149
Category: Neoplasm

The ring dermoid of the cornea (RDC) is an autosomal dominantly inherited syndrome characterised by bilateral annular limbal dermoids with corneal and conjunctival extension. A mutation in PITX2 has been identified in the individuals affected by the RDC. PITX2 encodes a homeodomain transcription factor required for normal development of multiple organs, including eye, heart, and pituitary.

## Genes
PITX2 (paired like homeodomain 2)

## Pathways
TGF-beta signaling pathway (hsa04350)

## Classification
Human diseases in ICD-11 classification > 02 Neoplasms > Benign neoplasms, except of lymphoid, haematopoietic, central nervous system or related tissues > Benign non-mesenchymal neoplasms > 2F36  Benign neoplasm of eye or ocular adnexa

## Cross-references
ICD-11: 2F36.Y
MeSH: C535684
OMIM: 180550

## References
Xia K et al. Mutation in PITX2 is associated with ring dermoid of the cornea. J Med Genet 41:e129 (2004) doi:10.1136/jmg.2004.022434
Doerdelmann T et al. Structural and biophysical insights into the ligand-free Pitx2 homeodomain and a ring dermoid of the cornea inducing homeodomain mutant. Biochemistry 51:665-76 (2012) doi:10.1021/bi201639x
